Caption: Schematic diagram of KEGG-derived phenylalanine, tyrosine and tryptophan biosynthesis pathways. Boxes indicate key products/intermediates. Briefly, over seven metabolic steps, the shikimate pathway converts phosphoenolpyruvate and erythrose 4-phosphate to shikimate which is then converted to chorismate, the precursor of aromatic amino acids. Red arrows indicate reactions associated with predicted conditionally essential genes in M9 minimal medium while gray arrows indicate reactions in which the associated genes are non-essential. Associated genes are listed next to their corresponding reactions: essential genes in black font; non-essential genes in gray font.
Paper: Candidate Essential Genes in Burkholderia cenocepacia J2315 Identified by Genome-Wide TraDIS. Yee-Chin Wong, et al. Front Microbiol. 2016;7:1288. PMC4993015, FIGURE 6
Pathway figure: Schematic diagram of KEGG-derived phenylalanine, tyrosine and tryptophan biosynthesis pathways
